Automatic matches of the figure's words to Homo sapiens gene names (unchecked): DPP9, SLC7A11, GCLM, GSS, GSTP1, KEAP1, FTH1, FTL, BACH1, ACSL4

Caption: The NRF2-mediated ferroptosis signaling pathway. In the pathway illustrated on the left, mTORC1, p62, and DPP9 interact to modulate NRF2 activity by regulating Keap1. NRF2 functions as a key transcription factor that associates with sMaf and binds to the Antioxidant Response Element (ARE), thereby activating the expression of its downstream target genes. The activity of this pathway is antagonized by BACH1, while it is positively regulated by oncogenic signals such as KRASG12D, RAF V619E, and MycERT2. NRF2 activation induces the expression of HO-1 (heme oxygenase 1), which subsequently influences the Fenton reaction - an iron-dependent process driving lipid peroxidation - thereby contributing to the regulation of ferroptosis
Paper: Ferroptosis reshapes the tumor immune microenvironment: molecular mechanisms, immune regulation, and therapeutic synergistic strategies. Zhuangwei Lv, et al. Front Immunol. 2026 Feb 27;17(NA). PMC12982389, F4
Pathway figure: NRF2-mediated ferroptosis signaling pathway
